5-benzyl-4-hydroxy-3-[(2R,6E,8E)-2-methyldeca-6,8-dienoyl]-1,5-dihydropyrrol-2-one (cpd46951) in ModelSEED biochemistry

formula C22H26NO3, charge -1, mass 352.452; SMILES C/C=C/C=C/CCC[C@@H](C)C(=O)C1=C([O-])C(Cc2ccccc2)NC1=O; InChIKey HHYRWQIYNYVVFQ-BDJWJVTGSA-M

MetaCyc CPD-25621

Formed in:
- ATP + 6 NADPH + S-Adenosyl-L-methionine + Acetyl-CoA + L-Phenylalanine + 8 H+ + 5 Malonyl-CoA => 4 H2O + 6 NADP + 6 CoA + 5 CO2 + PPi + AMP + S-Adenosyl-homocysteine + 5-benzyl-4-hydroxy-3-[(2R,6E,8E)-2-methyldeca-6,8-dienoyl]-1,5-dihydropyrrol-2-one (rxn60639)
Consumed in:
- O2 + Reduced flavin + 5-benzyl-4-hydroxy-3-[(2R,6E,8E)-2-methyldeca-6,8-dienoyl]-1,5-dihydropyrrol-2-one <=> 2 H2O + H+ + Flavin + 4-hydroxy-3-[(2R,6E,8E)-2-methyldeca-6,8-dienoyl]-5-phenyl-1H-pyridin-2-one (rxn58470)